# TRIM24
Organism: Homo sapiens
Identifier: O15164
Protein name: Transcription intermediary factor 1-alpha

Regulation collected from pathway and interaction resources:
ATM (Serine-protein kinase ATM) acts on TRIM24 [PhosphoSite, REACH, SPIKE, Sparser; PMID 32532965, 33670160, 33670221, 17525332]
BIRC6+RPS27A complex activates TRIM24 [SIGNOR; PMID 34199813]
BIRC6+UBA52 complex activates TRIM24 [SIGNOR; PMID 34199813]
BIRC6+UBB complex activates TRIM24 [SIGNOR; PMID 34199813]
BIRC6+UBC complex activates TRIM24 [SIGNOR; PMID 34199813]
MTOR (Serine/threonine-protein kinase mTOR) activates TRIM24 [SPIKE; PMID 15004009]
RPS27A+UBE2A complex activates TRIM24 [SIGNOR; PMID 34199813]
RPS27A+UBE2B complex activates TRIM24 [SIGNOR; PMID 34199813]
RPS27A+UBE2C complex activates TRIM24 [SIGNOR; PMID 34199813]
RPS27A+UBE2D1 complex activates TRIM24 [SIGNOR; PMID 34199813]
RPS27A+UBE2D2 complex activates TRIM24 [SIGNOR; PMID 34199813]
RPS27A+UBE2D3 complex activates TRIM24 [SIGNOR; PMID 34199813]
RPS27A+UBE2D4 complex activates TRIM24 [SIGNOR; PMID 34199813]
RPS27A+UBE2E1 complex activates TRIM24 [SIGNOR; PMID 34199813]
RPS27A+UBE2E2 complex activates TRIM24 [SIGNOR; PMID 34199813]
RPS27A+UBE2E3 complex activates TRIM24 [SIGNOR; PMID 34199813]
RPS27A+UBE2G1 complex activates TRIM24 [SIGNOR; PMID 34199813]
RPS27A+UBE2G2 complex activates TRIM24 [SIGNOR; PMID 34199813]
RPS27A+UBE2H complex activates TRIM24 [SIGNOR; PMID 34199813]
RPS27A+UBE2I complex activates TRIM24 [SIGNOR; PMID 34199813]
RPS27A+UBE2J1 complex activates TRIM24 [SIGNOR; PMID 34199813]
RPS27A+UBE2J2 complex activates TRIM24 [SIGNOR; PMID 34199813]
RPS27A+UBE2K complex activates TRIM24 [SIGNOR; PMID 34199813]
RPS27A+UBE2L3 complex activates TRIM24 [SIGNOR; PMID 34199813]
RPS27A+UBE2L5 complex activates TRIM24 [SIGNOR; PMID 34199813]
RPS27A+UBE2L6 complex activates TRIM24 [SIGNOR; PMID 34199813]
RPS27A+UBE2M complex activates TRIM24 [SIGNOR; PMID 34199813]
RPS27A+UBE2N complex activates TRIM24 [SIGNOR; PMID 34199813]
RPS27A+UBE2NL complex activates TRIM24 [SIGNOR; PMID 34199813]
RPS27A+UBE2Q1 complex activates TRIM24 [SIGNOR; PMID 34199813]
RPS27A+UBE2Q2 complex activates TRIM24 [SIGNOR; PMID 34199813]
RPS27A+UBE2R2 complex activates TRIM24 [SIGNOR; PMID 34199813]
RPS27A+UBE2S complex activates TRIM24 [SIGNOR; PMID 34199813]
RPS27A+UBE2T complex activates TRIM24 [SIGNOR; PMID 34199813]
RPS27A+UBE2U complex activates TRIM24 [SIGNOR; PMID 34199813]
RPS27A+UBE2V1 complex activates TRIM24 [SIGNOR; PMID 34199813]
RPS27A+UBE2V2 complex activates TRIM24 [SIGNOR; PMID 34199813]
RPS27A+UBE2W complex activates TRIM24 [SIGNOR; PMID 34199813]
RPS27A+UBE2Z complex activates TRIM24 [SIGNOR; PMID 34199813]
SPOP (Speckle-type POZ protein) inhibits TRIM24 [SIGNOR; PMID 25278611]
SUMO1 (Small ubiquitin-related modifier 1) acts on TRIM24 [HPRD, HPRD-phos; PMID 11313457]
UBA52+UBE2A complex activates TRIM24 [SIGNOR; PMID 34199813]
UBA52+UBE2B complex activates TRIM24 [SIGNOR; PMID 34199813]
UBA52+UBE2C complex activates TRIM24 [SIGNOR; PMID 34199813]
UBA52+UBE2D1 complex activates TRIM24 [SIGNOR; PMID 34199813]
UBA52+UBE2D2 complex activates TRIM24 [SIGNOR; PMID 34199813]
UBA52+UBE2D3 complex activates TRIM24 [SIGNOR; PMID 34199813]
UBA52+UBE2D4 complex activates TRIM24 [SIGNOR; PMID 34199813]
UBA52+UBE2E1 complex activates TRIM24 [SIGNOR; PMID 34199813]
UBA52+UBE2E2 complex activates TRIM24 [SIGNOR; PMID 34199813]
UBA52+UBE2E3 complex activates TRIM24 [SIGNOR; PMID 34199813]
UBA52+UBE2G1 complex activates TRIM24 [SIGNOR; PMID 34199813]
UBA52+UBE2G2 complex activates TRIM24 [SIGNOR; PMID 34199813]
UBA52+UBE2H complex activates TRIM24 [SIGNOR; PMID 34199813]
UBA52+UBE2I complex activates TRIM24 [SIGNOR; PMID 34199813]
UBA52+UBE2J1 complex activates TRIM24 [SIGNOR; PMID 34199813]
UBA52+UBE2J2 complex activates TRIM24 [SIGNOR; PMID 34199813]
UBA52+UBE2K complex activates TRIM24 [SIGNOR; PMID 34199813]
UBA52+UBE2L3 complex activates TRIM24 [SIGNOR; PMID 34199813]
UBA52+UBE2L5 complex activates TRIM24 [SIGNOR; PMID 34199813]
UBA52+UBE2L6 complex activates TRIM24 [SIGNOR; PMID 34199813]
UBA52+UBE2M complex activates TRIM24 [SIGNOR; PMID 34199813]
UBA52+UBE2N complex activates TRIM24 [SIGNOR; PMID 34199813]
UBA52+UBE2NL complex activates TRIM24 [SIGNOR; PMID 34199813]
UBA52+UBE2Q1 complex activates TRIM24 [SIGNOR; PMID 34199813]
UBA52+UBE2Q2 complex activates TRIM24 [SIGNOR; PMID 34199813]
UBA52+UBE2R2 complex activates TRIM24 [SIGNOR; PMID 34199813]
UBA52+UBE2S complex activates TRIM24 [SIGNOR; PMID 34199813]
UBA52+UBE2T complex activates TRIM24 [SIGNOR; PMID 34199813]
UBA52+UBE2U complex activates TRIM24 [SIGNOR; PMID 34199813]
UBA52+UBE2V1 complex activates TRIM24 [SIGNOR; PMID 34199813]
UBA52+UBE2V2 complex activates TRIM24 [SIGNOR; PMID 34199813]
UBA52+UBE2W complex activates TRIM24 [SIGNOR; PMID 34199813]
UBA52+UBE2Z complex activates TRIM24 [SIGNOR; PMID 34199813]
UBB+UBE2A complex activates TRIM24 [SIGNOR; PMID 34199813]
UBB+UBE2B complex activates TRIM24 [SIGNOR; PMID 34199813]
UBB+UBE2C complex activates TRIM24 [SIGNOR; PMID 34199813]
UBB+UBE2D1 complex activates TRIM24 [SIGNOR; PMID 34199813]
UBB+UBE2D2 complex activates TRIM24 [SIGNOR; PMID 34199813]
UBB+UBE2D3 complex activates TRIM24 [SIGNOR; PMID 34199813]
UBB+UBE2D4 complex activates TRIM24 [SIGNOR; PMID 34199813]
UBB+UBE2E1 complex activates TRIM24 [SIGNOR; PMID 34199813]
UBB+UBE2E2 complex activates TRIM24 [SIGNOR; PMID 34199813]
UBB+UBE2E3 complex activates TRIM24 [SIGNOR; PMID 34199813]
UBB+UBE2G1 complex activates TRIM24 [SIGNOR; PMID 34199813]
UBB+UBE2G2 complex activates TRIM24 [SIGNOR; PMID 34199813]
UBB+UBE2H complex activates TRIM24 [SIGNOR; PMID 34199813]
UBB+UBE2I complex activates TRIM24 [SIGNOR; PMID 34199813]
UBB+UBE2J1 complex activates TRIM24 [SIGNOR; PMID 34199813]
UBB+UBE2J2 complex activates TRIM24 [SIGNOR; PMID 34199813]
UBB+UBE2K complex activates TRIM24 [SIGNOR; PMID 34199813]
UBB+UBE2L3 complex activates TRIM24 [SIGNOR; PMID 34199813]
UBB+UBE2L5 complex activates TRIM24 [SIGNOR; PMID 34199813]
UBB+UBE2L6 complex activates TRIM24 [SIGNOR; PMID 34199813]
UBB+UBE2M complex activates TRIM24 [SIGNOR; PMID 34199813]
UBB+UBE2N complex activates TRIM24 [SIGNOR; PMID 34199813]
UBB+UBE2NL complex activates TRIM24 [SIGNOR; PMID 34199813]
UBB+UBE2Q1 complex activates TRIM24 [SIGNOR; PMID 34199813]
UBB+UBE2Q2 complex activates TRIM24 [SIGNOR; PMID 34199813]
UBB+UBE2R2 complex activates TRIM24 [SIGNOR; PMID 34199813]
UBB+UBE2S complex activates TRIM24 [SIGNOR; PMID 34199813]
UBB+UBE2T complex activates TRIM24 [SIGNOR; PMID 34199813]
UBB+UBE2U complex activates TRIM24 [SIGNOR; PMID 34199813]
UBB+UBE2V1 complex activates TRIM24 [SIGNOR; PMID 34199813]
UBB+UBE2V2 complex activates TRIM24 [SIGNOR; PMID 34199813]
UBB+UBE2W complex activates TRIM24 [SIGNOR; PMID 34199813]
UBB+UBE2Z complex activates TRIM24 [SIGNOR; PMID 34199813]
UBC+UBE2A complex activates TRIM24 [SIGNOR; PMID 34199813]
UBC+UBE2B complex activates TRIM24 [SIGNOR; PMID 34199813]
UBC+UBE2C complex activates TRIM24 [SIGNOR; PMID 34199813]
UBC+UBE2D1 complex activates TRIM24 [SIGNOR; PMID 34199813]
UBC+UBE2D2 complex activates TRIM24 [SIGNOR; PMID 34199813]
UBC+UBE2D3 complex activates TRIM24 [SIGNOR; PMID 34199813]
UBC+UBE2D4 complex activates TRIM24 [SIGNOR; PMID 34199813]
UBC+UBE2E1 complex activates TRIM24 [SIGNOR; PMID 34199813]
UBC+UBE2E2 complex activates TRIM24 [SIGNOR; PMID 34199813]
UBC+UBE2E3 complex activates TRIM24 [SIGNOR; PMID 34199813]
UBC+UBE2G1 complex activates TRIM24 [SIGNOR; PMID 34199813]
UBC+UBE2G2 complex activates TRIM24 [SIGNOR; PMID 34199813]
UBC+UBE2H complex activates TRIM24 [SIGNOR; PMID 34199813]
UBC+UBE2I complex activates TRIM24 [SIGNOR; PMID 34199813]
UBC+UBE2J1 complex activates TRIM24 [SIGNOR; PMID 34199813]
UBC+UBE2J2 complex activates TRIM24 [SIGNOR; PMID 34199813]
UBC+UBE2K complex activates TRIM24 [SIGNOR; PMID 34199813]
UBC+UBE2L3 complex activates TRIM24 [SIGNOR; PMID 34199813]
UBC+UBE2L5 complex activates TRIM24 [SIGNOR; PMID 34199813]
UBC+UBE2L6 complex activates TRIM24 [SIGNOR; PMID 34199813]
UBC+UBE2M complex activates TRIM24 [SIGNOR; PMID 34199813]
UBC+UBE2N complex activates TRIM24 [SIGNOR; PMID 34199813]
UBC+UBE2NL complex activates TRIM24 [SIGNOR; PMID 34199813]
UBC+UBE2Q1 complex activates TRIM24 [SIGNOR; PMID 34199813]
UBC+UBE2Q2 complex activates TRIM24 [SIGNOR; PMID 34199813]
UBC+UBE2R2 complex activates TRIM24 [SIGNOR; PMID 34199813]
UBC+UBE2S complex activates TRIM24 [SIGNOR; PMID 34199813]
UBC+UBE2T complex activates TRIM24 [SIGNOR; PMID 34199813]
UBC+UBE2U complex activates TRIM24 [SIGNOR; PMID 34199813]
UBC+UBE2V1 complex activates TRIM24 [SIGNOR; PMID 34199813]
UBC+UBE2V2 complex activates TRIM24 [SIGNOR; PMID 34199813]
UBC+UBE2W complex activates TRIM24 [SIGNOR; PMID 34199813]
UBC+UBE2Z complex activates TRIM24 [SIGNOR; PMID 34199813]
Signalling regulators without a cited paper, each activates TRIM24: ACVR1, DYRK2, FGR, MOS, NEK2, RPS6KA1, TESK2, TNNI3K [PhosphoNetworks, Wang]; CDK5, CSNK2A1, MAPK14, MAPK8, MAPKAPK5, PAK6, PRKAA2, PRKCA, PRP4K, STK16, STK4, TGFBR2 [Wang]
Sumoylation at Lys689 by SUMO1 [HPRD; PMID 11313457]
Sumoylation at Lys707 by SUMO1 [HPRD; PMID 11313457]
Phosphorylation at Ser768 by ATM [PhosphoSite, REACH, Sparser; PMID 32532965, 33670160, 33670221]
Binding partners, no direction known: TRIM24 [DIP, HINT, HPRD, Lit-BM-17; PMID 21164480, 11331580, 12096914, 12684500, 26061247, 28207202]

Intercellular roles and location: intracellular, receptor